EC 3.2.1.123: endoglycosylceramidase (BRENDA) (part 2 of 3)
Reaction: oligoglycosylglucosyl-(1<->1)-ceramide + H2O = ceramide + oligoglycosylglucose

Protein in Rhodococcus equi: studied in [Ishibashi 2007, Ishibashi 2009]; formerly Rhodococcus sp. strain M-750 [Ishibashi 2012]; REQ_38260 (A0A3S5YBC7) [Han 2017]
Natural substrates and products in Rhodococcus equi: oligoglycosylglucosyl-(1<->1)-ceramide + H2O -> ceramide + oligoglycosylglucose [Ishibashi 2012]
Substrates and products in Rhodococcus equi: Galalpha1-6Galalpha1-6Galbeta1-6Galbeta1-1'ceramide + H2O -> ceramide + Galalpha1-6Galalpha1-6Gal (most rapidly hydrolyzed) [Ishibashi 2007]; Galalpha1-6Galbeta1-6Galbeta1-1'ceramide + H2O -> ceramide + Galalpha1-6Galbeta1-6Gal [Ishibashi 2007]; Galbeta1-6Galbeta1-1'ceramide + H2O -> ceramide + Galbeta1-6Galbeta [Ishibashi 2007]; Galbeta1-6Galbeta1-6Galbeta1-1'-ceramide + H2O -> ceramide + Galbeta1-6Galbeta1-6Gal [Ishibashi 2007]; monogalactosylceramide + H2O -> ceramide + D-galactose [Ishibashi 2007]; does not hydrolyze ganglio-, globo-, or lacto-series glycosphingolipids [Ishibashi 2007]; 7-nitro-2,1,3-benzoxadiazole-pentanol + digalactosyldiacylglycerol -> ? (transglycosylation) [Ishibashi 2009]; Galalpha1-6Galbeta1-3-diacylglycerol + H2O -> ? [Ishibashi 2009]; Galbeta1-1'-ceramide + H2O -> ? [Ishibashi 2009]; Galbeta1-6Galbeta1-1'-ceramide + H2O -> ? (highest transglycosylation efficiency) [Ishibashi 2009]; Galbeta1-6Galbeta1-6Galbeta1-1'-ceramide + H2O -> ? [Ishibashi 2009]; Galbeta1-6Galbeta1-6Galbeta1-6Galbeta1-1'-ceramide + H2O -> ? [Ishibashi 2009]; Glcbeta1-6Galbeta1-1'-ceramide + H2O -> ? [Ishibashi 2009]; EGALC specifically hydrolyzes the Galbeta1-1'-ceramide linkage in 6-Gal series glycosphingolipids [Ishibashi 2009]; no activity towards Galbeta1-6Glcbeta1-1'-ceramide, Galbeta1-4Galbeta1-1'-ceramide, Galalpha1-1'ceramide, Glcbeta1-1'-ceramide, Galbeta1-4Glcbeta1-1'ceramide, Galalpha1-4Galbeta1-4Glcbeta1-1'-ceramide, and Galbeta1-3GalNAcbeta1-4(NeuAcalpha2-3)Galbeta1-4Glcbeta1-1'-ceramide [Ishibashi 2009]; trigalactosylceramide + H2O -> ? [Ishibashi 2009]; alpha-L-fucosyl-(1->2)-ganglioside GM1a + H2O -> ? (isoform EGCase I exhibits 100% activity with this substrate) [Ishibashi 2012]; Forssman glycolipid + H2O -> ? (isoform EGCase I exhibits 25.2% activity with this substrate) [Ishibashi 2012]; ganglioside Gb3Cer + H2O -> ? (isoform EGCase I exhibits 100% activity with this substrate) [Ishibashi 2012]; ganglioside Gb4Cer + H2O -> ? (isoform EGCase I exhibits 33.9% activity with this substrate) [Ishibashi 2012]; ganglioside GD1a + H2O -> ? (isoform EGCase I exhibits 100% activity with this substrate) [Ishibashi 2012]; ganglioside GD1b + H2O -> ? (isoform EGCase I exhibits 100% activity with this substrate) [Ishibashi 2012]; ganglioside GD3 + H2O -> ? (isoform EGCase I exhibits 100% activity with this substrate) [Ishibashi 2012]; ganglioside GM1a + H2O -> ? (isoform EGCase I exhibits 100% activity with this substrate) [Ishibashi 2012]
Substrates and products in Rhodococcus equi: ganglioside GM3 + H2O -> ? (isoform EGCase I exhibits 100% activity with this substrate) [Ishibashi 2012]; glucosylceramide + H2O -> ? (isoform EGCase I exhibits 6.7% activity with this substrate) [Ishibashi 2012]; lactosylceramide + H2O -> ? (isoform EGCase I exhibits 29.9% activity with this substrate) [Ishibashi 2012]; almost no hydrolysis is observed for isoform EGCase II with alpha-L-fucosyl-(1->2)-ganglioside GM1a, ganglioside Gb3Cer, and ganglioside Gb4Cer. Isoform EGCase I shows no activity with ganglioside GM4, trigalactosylceramide, sulfatide, and sphingomyelin [Ishibashi 2012]; for transglycosylation activity, isoform EGCase I prefers alkanols with a relatively long carbon chain such as pentanol and hexanol as an acceptor substrate [Ishibashi 2012]; alpha-L-Fuc-(1->2)-beta-D-Gal-(1->3)-beta-D-GalNAc-(1->4)-(alpha-Neu5Ac-(2->3))-beta-D-Gal-(1->4)-beta-D-Glc-(1<->1')-ceramide + H2O -> ceramide + alpha-L-Fuc-(1->2)-beta-D-Gal-(1->3)-beta-D-GalNAc-(1->4)-(alpha-Neu5Ac-(2->3))-beta-D-Gal-(1->4)-beta-D-Glc [Han 2017]; alpha-Neu5Ac-(2->3)-beta-D-Gal-(1->4)-beta-D-Glc-(1<->1')-ceramide + H2O -> ceramide + alpha-Neu5Ac-(2->3)-beta-D-Gal-(1->4)-Glc [Han 2017]; beta-D-Gal-(1->3)-beta-D-GalNAc-(1->4)-(alpha-Neu5Ac-(2->3))-beta-D-Gal-(1->4)-beta-D-Glc-(1<->1')-ceramide + H2O -> ceramide + beta-D-Gal-(1->3)-beta-D-GalNAc-(1->4)-(alpha-Neu5Ac-(2->3))-beta-D-Gal-(1->4)-beta-D-Glc [Han 2017]; beta-D-Gal-(1->4)-beta-D-Glc-(1<->1')-ceramide + H2O -> ceramide + beta-D-Gal-(1->4)-Glc [Han 2017]; beta-D-GalNAc-(1->3)-alpha-Gal-(1->4)-beta-D-Gal-(1->4)-beta-D-Glc-(1<->1')-ceramide + H2O -> ceramide + beta-D-GalNAc-(1->3)-alpha-Gal-(1->4)-beta-D-Gal-(1->4)-beta-D-Glc [Han 2017]; specifically hydrolyzes the glycosidic linkage between the oligosaccharide and the ceramide moieties of various glycosphingolipids. No activity with beta-D-Glc-(1<->1')-ceramide and beta-D-Gal-(1<->1')-ceramide [Han 2017]
Activators (+) in Rhodococcus equi: dimethylformamide (the activity is enhanced by addition of 5% (v/v) dimethylformamide) [Ishibashi 2012]; Dimethylsulfoxide (the activity is enhanced by addition of 10% (v/v) dimethylsulfoxide) [Ishibashi 2012]; tetrahydrofuran (the activity is enhanced by addition of 5% (v/v) tetrahydrofuran) [Ishibashi 2012]; Triton X-100 (the activity is enhanced by addition of 0.1% (v/v) Triton X-100) [Ishibashi 2012]
Inhibitors (-) in Rhodococcus equi: Cu2+ [Ishibashi 2007]; Fe3+ [Ishibashi 2007]; Hg2+ (completely inhibits enzyme activity) [Ishibashi 2007]; Ca2+, Mg2+, Mn2+, Ni2+, Co2+, and EDTA have no significant effect on the activity [Ishibashi 2007]; taurodeoxycholate (strongly inhibits the enzyme activity at a concentration of 0.05%) [Ishibashi 2007]; Zn2+ [Ishibashi 2007]
KM in Rhodococcus equi: 0.43 mM for Galbeta1-6Galbeta1-6Galbeta1-1'ceramide [Ishibashi 2007]; 0.23 mM for ganglioside Gb3Cer (isoform EHCase II, pH 5.5 and 37°C) [Ishibashi 2012]; 0.4 mM for ganglioside GM1a (isoform EHCase I, pH 5.5 and 37°C) [Ishibashi 2012]; 0.43 mM for ganglioside GM1a (isoform EHCase II, pH 5.5 and 37°C) [Ishibashi 2012]; 0.46 mM for ganglioside Gb3Cer (isoform EHCase I, pH 5.5 and 37°C) [Ishibashi 2012]; 0.23 mM for beta-D-Gal-(1->3)-beta-D-GalNAc-(1->4)-(alpha-Neu5Ac-(2->3))-beta-D-Gal-(1->4)-beta-D-Glc-(1<->1')-ceramide (pH 6.0, 37°C) [Han 2017]
kcat in Rhodococcus equi: 13.3 s-1 for Galbeta1-6Galbeta1-6Galbeta1-1'ceramide [Ishibashi 2007]; 0.069 s-1 for ganglioside Gb3Cer (isoform EHCase II, pH 5.5 and 37°C) [Ishibashi 2012]; 5.7 s-1 for ganglioside GM1a (isoform EHCase II, pH 5.5 and 37°C) [Ishibashi 2012]; 85 s-1 for ganglioside Gb3Cer (isoform EHCase I, pH 5.5 and 37°C) [Ishibashi 2012]; 120 s-1 for ganglioside GM1a (isoform EHCase I, pH 5.5 and 37°C) [Ishibashi 2012]; 10.5 s-1 for beta-D-Gal-(1->3)-beta-D-GalNAc-(1->4)-(alpha-Neu5Ac-(2->3))-beta-D-Gal-(1->4)-beta-D-Glc-(1<->1')-ceramide (pH 6.0, 37°C) [Han 2017]
kcat/KM in Rhodococcus equi: 0.3 mM-1 s-1 for ganglioside Gb3Cer (isoform EHCase II, pH 5.5 and 37°C) [Ishibashi 2012]; 13 mM-1 s-1 for ganglioside GM1a (isoform EHCase II, pH 5.5 and 37°C) [Ishibashi 2012]; 190 mM-1 s-1 for ganglioside Gb3Cer (isoform EHCase I, pH 5.5 and 37°C) [Ishibashi 2012]; 320 mM-1 s-1 for ganglioside GM1a (isoform EHCase I, pH 5.5 and 37°C) [Ishibashi 2012]; 45.7 mM-1 s-1 for beta-D-Gal-(1->3)-beta-D-GalNAc-(1->4)-(alpha-Neu5Ac-(2->3))-beta-D-Gal-(1->4)-beta-D-Glc-(1<->1')-ceramide (pH 6.0, 37°C) [Han 2017]
Specific activity in Rhodococcus equi: 0.45 µmol/min/mg (substrate: beta-D-GalNAc-(1->3)-alpha-Gal-(1->4)-beta-D-Gal-(1->4)-beta-D-Glc-(1<->1')-ceramide, pH 6.0, 37°C) [Han 2017]; 1.8 µmol/min/mg (substrate: beta-D-Gal-(1->4)-beta-D-Glc-(1<->1')-ceramide, pH 6.0, 37°C) [Han 2017]; 3.21 µmol/min/mg (substrate: alpha-L-Fuc-(1->2)-beta-D-Gal-(1->3)-beta-D-GalNAc-(1->4)-(alpha-Neu5Ac-(2->3))-beta-D-Gal-(1->4)-beta-D-Glc-(1<->1')-ceramide, pH 6.0, 37°C) [Han 2017]; 4.93 µmol/min/mg (substrate: alpha-Neu5Ac-(2->3)-beta-D-Gal-(1->4)-beta-D-Glc-(1<->1')-ceramide, pH 6.0, 37°C) [Han 2017]; 6.44 µmol/min/mg (substrate: beta-D-Gal-(1->3)-beta-D-GalNAc-(1->4)-(alpha-Neu5Ac-(2->3))-beta-D-Gal-(1->4)-beta-D-Glc-(1<->1')-ceramide, pH 6.0, 37°C) [Han 2017]
Variants in Rhodococcus equi: E234D (strongly decreased enzyme activity compared with the wild-type enzyme) [Ishibashi 2007]; E234Q (no activity) [Ishibashi 2007]; E341D (strongly decreased enzyme activity compared with the wild-type enzyme) [Ishibashi 2007]; E341Q (no activity) [Ishibashi 2007]; D133A (no hydrolysis of beta-D-Gal-(1->3)-beta-D-GalNAc-(1->4)-(alpha-Neu5Ac-(2->3))-beta-D-Gal-(1->4)-beta-D-Glc-(1<->1')-ceramide and beta-D-Gal-(1->4)-beta-D-Glc-(1<->1')-ceramide) [Han 2017]; D342A (no hydrolysis of beta-D-Gal-(1->3)-beta-D-GalNAc-(1->4)-(alpha-Neu5Ac-(2->3))-beta-D-Gal-(1->4)-beta-D-Glc-(1<->1')-ceramide and beta-D-Gal-(1->4)-beta-D-Glc-(1<->1')-ceramide) [Han 2017]; D62A (hydrolysis of beta-D-Gal-(1->3)-beta-D-GalNAc-(1->4)-(alpha-Neu5Ac-(2->3))-beta-D-Gal-(1->4)-beta-D-Glc-(1<->1')-ceramide is 71.9% compared to wild-type enzyme. Hydrolysis of beta-D-Gal-(1->4)-beta-D-Glc-(1<->1')-ceramide is 83.9% compared to wild-type enzyme) [Han 2017]; E339S (no hydrolysis of beta-D-Gal-(1->3)-beta-D-GalNAc-(1->4)-(alpha-Neu5Ac-(2->3))-beta-D-Gal-(1->4)-beta-D-Glc-(1<->1')-ceramide and beta-D-Gal-(1->4)-beta-D-Glc-(1<->1')-ceramide) [Han 2017]; K61A (no hydrolysis of beta-D-Gal-(1->3)-beta-D-GalNAc-(1->4)-(alpha-Neu5Ac-(2->3))-beta-D-Gal-(1->4)-beta-D-Glc-(1<->1')-ceramide and beta-D-Gal-(1->4)-beta-D-Glc-(1<->1')-ceramide) [Han 2017]; N213A (no hydrolysis of beta-D-Gal-(1->3)-beta-D-GalNAc-(1->4)-(alpha-Neu5Ac-(2->3))-beta-D-Gal-(1->4)-beta-D-Glc-(1<->1')-ceramide and beta-D-Gal-(1->4)-beta-D-Glc-(1<->1')-ceramide) [Han 2017]; N265A (no hydrolysis of beta-D-Gal-(1->3)-beta-D-GalNAc-(1->4)-(alpha-Neu5Ac-(2->3))-beta-D-Gal-(1->4)-beta-D-Glc-(1<->1')-ceramide. Hydrolysis of beta-D-Gal-(1->4)-beta-D-Glc-(1<->1')-ceramide is 2.1% compared to wild-type enzyme) [Han 2017]; Q298A (no hydrolysis of beta-D-Gal-(1->3)-beta-D-GalNAc-(1->4)-(alpha-Neu5Ac-(2->3))-beta-D-Gal-(1->4)-beta-D-Glc-(1<->1')-ceramide and beta-D-Gal-(1->4)-beta-D-Glc-(1<->1')-ceramide) [Han 2017]; W365A (no hydrolysis of beta-D-Gal-(1->3)-beta-D-GalNAc-(1->4)-(alpha-Neu5Ac-(2->3))-beta-D-Gal-(1->4)-beta-D-Glc-(1<->1')-ceramide and beta-D-Gal-(1->4)-beta-D-Glc-(1<->1')-ceramide) [Han 2017]; Y302A (no hydrolysis of beta-D-Gal-(1->3)-beta-D-GalNAc-(1->4)-(alpha-Neu5Ac-(2->3))-beta-D-Gal-(1->4)-beta-D-Glc-(1<->1')-ceramide and beta-D-Gal-(1->4)-beta-D-Glc-(1<->1')-ceramide) [Han 2017]
Subunits in Rhodococcus equi: x * 54000, SDS-PAGE, x * 52299, sequence analysis [Ishibashi 2007]; x * 55000, isoform EGCase I, SDS-PAGE [Ishibashi 2012]
Molecular weight in Rhodococcus equi: 52299 Da (x * 54000, SDS-PAGE, x * 52299, sequence analysis) [Ishibashi 2007]; 54000 Da (x * 54000, SDS-PAGE, x * 52299, sequence analysis) [Ishibashi 2007]; 55000 Da (x * 55000, isoform EGCase I, SDS-PAGE) [Ishibashi 2012]
pH optimum in Rhodococcus equi: 5.5 [Ishibashi 2007]; 5.5-6 (isoform EGCase I) [Ishibashi 2012]
Temperature optimum in Rhodococcus equi: 37 °C (optimal temperature for transglycosylation by EGALC) [Ishibashi 2009]
pI in Rhodococcus equi: 4.28 (sequence analysis) [Ishibashi 2007]
Crystal structure in Rhodococcus equi: hanging drop vapor diffusion method at 20°C, X-ray crystal structures of the enzyme alone and in complex with its substrates monosialodihexosylganglioside and monosialotetrahexosylganglioside determined at 2.11 A resolution. Compared with EGCase II from Rhodococcus sp. M-777, which possesses strict substrate specificity, EGCase I from Rhodococcus hoagii 103S possesses a longer alpha7-helix and a shorter loop 4, which forms a larger substrate-binding pocket that could accommodate more extended oligosaccharides. In addition, loop 2 and loop 8 of the enzyme adopt a more open conformation, which also enlarges the oligosaccharide-binding cavity [Han 2017]
Cloning in Rhodococcus equi: amplified gene product encoding amino acid residues 23-488 without the signal peptide digested with HindIII and NotI and inserted into the corresponding sites of pET22b(+) to generate a C-terminal His6-tagged protein. The recombinant plasmid and mutants expressed in Escherichia coli strain BL21(DE3) [Ishibashi 2007]; expressed in Escherichia coli BL21(DE3) cells [Ishibashi 2009]; expressed in Rhodococcus erythropolis JCM3201 cells [Ishibashi 2012]
Purification in Rhodococcus equi: by gel filtration, 2100fold [Ishibashi 2007]; Ni Sepharose 6 column chromatography and Superdex 200 gel filtration [Ishibashi 2009]; Ni Sepharose 6 column chromatography [Ishibashi 2012]
Names used in Rhodococcus equi: ceramide glycanase [Ishibashi 2007]; EGALC [Ishibashi 2007, Ishibashi 2009]; endogalactosylceramidase [Ishibashi 2007, Ishibashi 2009]; endoglycoceramidase [Ishibashi 2007, Ishibashi 2012]; oligogalactosyl-N-acylsphingosine 1,1'-beta-galactohydrolase [Ishibashi 2007]; EGCase I (isoform) [Ishibashi 2012]; EGCase II (isoform) [Ishibashi 2012]; EGCase I [Han 2017]; endoglycoceramidase I [Han 2017]

Protein in Cyanea nozakii: jellyfish [Horibata 2001]; Q9GV16 (jellyfish) [Horibata 2000]; Q9GV16 [Horibata 2004]
Substrates and products in Cyanea nozakii: Galbeta(1-3)GalNAcbeta(1-4)(NeuAcalpha(2-3))Galbeta(1-4)Glcbeta(1-1)ceramide + methanol -> ? (i.e. GM1; product: products may be attributed to GM-1 oligosaccharide II3NeuAcGgOse4 and methyl-GM-1 oligosaccharide methyl-II3NeuAcGgOse4) [Horibata 2001]; Galbeta(1-4)Glcbeta(1-1)ceramide + H2O <=> Galbeta(1-4)Glc + ceramide (i.e. lactosylceramide; product: i.e. lactose) [Horibata 2001]; Galbeta(1-3)GalNAcbeta(1-4)(NeuAcalpha(2-3))Galbeta(1-4)Glcbeta(1-1)ceramide + H2O -> Galbeta(1-3)GalNAcbeta(1-4)(NeuAcalpha(2-3))Galbeta(1-4)Glc + ceramide (i.e. GM1) [Horibata 2000]; Galbeta(1-3)GalNAcbeta(1-4)(NeuAcalpha(2-8)NeuAcalpha(2-3))Galbeta(1-4)Glcbeta(1-1)ceramide + H2O -> Galbeta(1-3)GalNAcbeta(1-4)(NeuAcalpha(2-8)NeuAcalpha(2-3))Galbeta(1-4)Glc + ceramide (GD1b) [Horibata 2000]; Galbeta(1-3)GalNAcbeta(1-4)Galbeta(1-4)Glcbeta(1-1)ceramide + H2O -> Galbeta(1-3)GalNAcbeta(1-4)Galbeta(1-4)Glc + ceramide (weak substrate) [Horibata 2000]; Galbeta(1-3)GalNAcbeta(1-4)Galbeta(1-4)Glcbeta(1-1)ceramide + H2O -> Galbeta(1-3)GalNAcbeta(1-4)Galbeta(1-4)Glc + ceramide (i.e. asialo-GM1) [Horibata 2000]; Galbeta(1-4)Glcbeta(1-1)ceramide + H2O -> Galbeta(1-4)Glc + ceramide (weak substrate) [Horibata 2000]; Galbeta(1-4)Glcbeta(1-1)ceramide + H2O -> Galbeta(1-4)Glc + ceramide (i.e. lactosylceramide) [Horibata 2000]; NeuAcalpha(2-3)Galbeta(1-3)GalNAcbeta(1-4)(NeuAcalpha(2-8)NeuAcalpha(2-3))Galbeta(1-4)Glcbeta(1-1)ceramide + H2O -> NeuAcalpha(2-3)Galbeta(1-3)GalNAcbeta(1-4)(NeuAcalpha(2-8)NeuAcalpha(2-3))Galbeta(1-4)Glc + ceramide (GT1b) [Horibata 2000]; NeuAcalpha(2-3)Galbeta(1-4)Glcbeta(1-1)ceramide + H2O -> NeuAcalpha(2-3)Galbeta(1-4)Glc + ceramide (i.e. GM3) [Horibata 2000]; NeuAcalpha(2-8)NeuAcalpha(2-3)Galbeta(1-3)GalNAcbeta(1-4)(NeuAcalpha(2-8)NeuAcalpha(2-3))Galbeta(1-4)Glcbeta(1-1)ceramide + H2O -> NeuAcalpha(2-8)NeuAcalpha(2-3)Galbeta(1-3)GalNAcbeta(1-4)(NeuAcalpha(2-8)NeuAcalpha(2-3))Galbeta(1-4)Glc + ceramide (GQ1b) [Horibata 2000]; NeuAcalpha(2-8)NeuAcalpha(2-3)Galbeta(1-4)Glcbeta(1-1)ceramide + H2O -> NeuAcalpha(2-8)NeuAcalpha(2-3)Galbeta(1-4)Glc + ceramide (GD3) [Horibata 2000]; Galbeta(1,3)GalNAcbeta(1,4)[NeuAcalpha(2,3)]Galbeta(1,4)Glcbeta-1,1'-ceramide + H2O -> ceramide + Galbeta(1,3)GalNAcbeta(1,4)[NeuAcalpha(2,3)]Galbeta(1,4)Glc (37°C, pH 3.0, 0.2% (w/v) Triton X-100) [Horibata 2004]
Activators (+) in Cyanea nozakii: detergent (required) [Horibata 2000]; Lubrol Px (optimal concentration: 0.4%) [Horibata 2000]; Triton X-100 (activates at 0.2%) [Horibata 2000]
Inhibitors (-) in Cyanea nozakii: ethanol (excess amounts inhibit) [Horibata 2001]; methanol (excess amounts inhibit) [Horibata 2001]; Hg2+ (complete inhibition at 2 mM) [Horibata 2000]; SDS (complete inhibition at 0.1%) [Horibata 2000]; taurodeoxycholate (strong inhibitor) [Horibata 2000]
KM in Cyanea nozakii: 0.35 mM for Galbeta(1-3)GalNAcbeta(1-4)(NeuAcalpha(2-3))Galbeta(1-4)Glcbeta(1-1)ceramide (pH 3, 37°C) [Horibata 2000]
Specific activity in Cyanea nozakii: 2.52 µmol/min/mg [Horibata 2000]; 0.0000747 µmol/min/mg (37°C, pH 3.0, 0.2% (w/v) Triton X-100, with Galbeta(1,3)GalNAcbeta(1,4)[NeuAcalpha(2,3)]Galbeta(1,4)Glcbeta-1,1'-ceramide as substrate) [Horibata 2004]
Post-translational modification in Cyanea nozakii: glycoprotein (enzyme contains 6 potential N-glycosylation sites) [Horibata 2000]
Subunits in Cyanea nozakii: x * 51000, SDS-PAGE [Horibata 2000]; monomer (1 * 51000, SDS-PAGE) [Horibata 2000]
Molecular weight in Cyanea nozakii: 51000 Da (gel filtration) [Horibata 2000]
pH optimum in Cyanea nozakii: 3 (transglycosylation reaction in the presence of 25% methanol) [Horibata 2001]; 3 [Horibata 2000]; 3-4 [Horibata 2004]
pI in Cyanea nozakii: 5.61 (calculated from amino acid sequence) [Horibata 2000]
Cloning in Cyanea nozakii: EGCase and EGCase P [Horibata 2000]
Purification in Cyanea nozakii: EGCase and EGCase P [Horibata 2000]
Names used in Cyanea nozakii: EGCase [Horibata 2004]; endoglycoceramidase [Horibata 2004]

Protein in Hydra vulgaris: studied in [Horibata 2004]
Substrates and products in Hydra vulgaris: Galbeta(1,3)GalNacbeta(1,4)Galbeta(1,4)Glcbeta-1,1'-ceramide + H2O -> ceramide + Galbeta(1,3)GalNacbeta(1,4)Galbeta(1,4)Glc (37°C, pH 3.0, 0.2% (w/v) Triton X-100) [Horibata 2004]; Galbeta(1,3)GalNAcbeta(1,4)[NeuAcalpha(2,3)]Galbeta(1,4)Glcbeta-1,1'-ceramide + H2O -> ceramide + Galbeta(1,3)GalNAcbeta(1,4)[NeuAcalpha(2,3)]Galbeta(1,4)Glc (37°C, pH 3.0, 0.2% (w/v) Triton X-100) [Horibata 2004]; Galbeta(1,3)GalNAcbeta(1,4)[NeuAcalpha(2,8)NeuAcalpha(2,3)]Galbeta(1,4)Glcbeta-1,1'-ceramide + H2O -> ceramide + Galbeta(1,3)GalNAcbeta(1,4)[NeuAcalpha(2,8)NeuAcalpha(2,3)]Galbeta(1,4)Glc (37°C, pH 3.0, 0.2% (w/v) Triton X-100) [Horibata 2004]; Galbeta(1,4)Glcbeta-1,1'-ceramide + H2O -> ceramide + Galbeta(1,4)Glc (37°C, pH 3.0, 0.2% (w/v) Triton X-100) [Horibata 2004]; Galbeta(1,6)Galbeta(1,6)Galbeta-1,1'-ceramide + H2O -> ? (37°C, pH 3.0, 0.2% (w/v) Triton X-100, no reaction) [Horibata 2004]; Galbeta(1,6)Galbeta(1,6)Glcbeta-1,1'-ceramide + H2O -> ceramide + Galbeta(1,6)Galbeta(1,6)Glc (37°C, pH 3.0, 0.2% (w/v) Triton X-100) [Horibata 2004]; GalNAcalpha(1,4)GalNAcbeta(1,4)GlcNAcbeta(1,3)Manbeta(1,4)Glcbeta-1,1'-ceramide + H2O -> ceramide + GalNAcalpha(1,4)GalNAcbeta(1,4)GlcNAcbeta(1,3)Manbeta(1,4)Glc (37°C, pH 3.0, 0.2% (w/v) Triton X-100) [Horibata 2004]; GalNAcbeta(1,3)Galalpha(1,4)Galbeta(1,4)Glcbeta-1,1'-ceramide + H2O -> ceramide + GalNAcbeta(1,3)Galalpha(1,4)Galbeta(1,4)Glc (37°C, pH 3.0, 0.2% (w/v) Triton X-100) [Horibata 2004]; GlcA4Me-beta(1,4)[GalNAc-Me-alpha(1,3)]Fucalpha(1,4)GlcNAcbeta(1,2)Manalpha(1,3)[Xylbeta(1,2)]Manbeta(1,4)Glcbeta-1,1'-ceramide + H2O -> ceramide + GlcA4Me-beta(1,4)[GalNAc-Me-alpha(1,3)]Fucalpha(1,4)GlcNAcbeta(1,2)Manalpha(1,3)[Xylbeta(1,2)]Manbeta(1,4)Glc (37°C, pH 3.0, 0.2% (w/v) Triton X-100) [Horibata 2004]; NeuAcalpha(2,3)Galbeta(1,3)GalNAcbeta(1,4)[NeuAcalpha(2,3)]Galbeta(1,4)Glcbeta-1,1'-ceramide + H2O -> ceramide + NeuAcalpha(2,3)Galbeta(1,3)GalNAcbeta(1,4)[NeuAcalpha(2,3)]Galbeta(1,4)Glc (37°C, pH 3.0, 0.2% (w/v) Triton X-100) [Horibata 2004]; NeuAcalpha(2,3)Galbeta(1,3)GalNAcbeta(1,4)[NeuAcalpha(2,8)NeuAcalpha(2,3)]Galbeta(1,4)Glcbeta-1,1'-ceramide + H2O -> ceramide + NeuAcalpha(2,3)Galbeta(1,3)GalNAcbeta(1,4)[NeuAcalpha(2,8)NeuAcalpha-2,3]Gal-beta(1,4)Glc (37°C, pH 3.0, 0.2% (w/v) Triton X-100, most favoured substrate) [Horibata 2004]; NeuAcalpha(2,3)Galbeta(1,4)Glcbeta-1,1'-ceramide + H2O -> ceramide + NeuAcalpha(2,3)Galbeta(1,4)Glc (37°C, pH 3.0, 0.2% (w/v) Triton X-100) [Horibata 2004]
Metals and ions in Hydra vulgaris: Ca2+ (no significant effect on the activity at 5 mM) [Horibata 2004]; Cu2+ (no significant effect on the activity at 5 mM) [Horibata 2004]; Mg2+ (no significant effect on the activity at 5 mM) [Horibata 2004]; Mn2+ (no significant effect on the activity at 5 mM) [Horibata 2004]; Zn2+ (no significant effect on the activity at 5 mM) [Horibata 2004]
Activators (+) in Hydra vulgaris: Lubrol Px (0.4% (w/v)) [Horibata 2004]; Triton X-100 (0.2% (w/v)) [Horibata 2004]
Inhibitors (-) in Hydra vulgaris: taurodeoxycholate (0.1-1% (w/v)) [Horibata 2004]
Specific activity in Hydra vulgaris: 0.00021 µmol/min/mg (gastric cavity, 37°C, pH 3.0, 0.2% (w/v) Triton X-100, with Galbeta(1,3)GalNAcbeta(1,4)[NeuAcalpha(2,3)]Galbeta(1,4)Glcbeta-1,1'-ceramide as substrate) [Horibata 2004]; 0.00023 µmol/min/mg (peduncle regions, 37°C, pH 3.0, 0.2% (w/v) Triton X-100, with Galbeta(1,3)GalNAcbeta(1,4)[NeuAcalpha(2,3)]Galbeta(1,4)Glcbeta-1,1'-ceramide as substrate) [Horibata 2004]; 0.0002325 µmol/min/mg (37°C, pH 3.0, 0.2% (w/v) Triton X-100, with Galbeta(1,3)GalNAcbeta(1,4)[NeuAcalpha(2,3)]Galbeta(1,4)Glcbeta-1,1'-ceramide as substrate) [Horibata 2004]; 0.00025 µmol/min/mg (tentacles, 37°C, pH 3.0, 0.2% (w/v) Triton X-100, with Galbeta(1,3)GalNAcbeta(1,4)[NeuAcalpha(2,3)]Galbeta(1,4)Glcbeta-1,1'-ceramide as substrate) [Horibata 2004]
Source tissue in Hydra vulgaris: endodermal layer, especially digestive cells [Horibata 2004]; pineal peduncle [Horibata 2004]; stomach [Horibata 2004]; tentacle [Horibata 2004]
Subunits in Hydra vulgaris: x * 56000, SDS-PAGE [Horibata 2004]
Molecular weight in Hydra vulgaris: 52900 Da (after treatment with glycopeptidase F, monomer, SDS-PAGE) [Horibata 2004]; 56000 Da (monomer, SDS-PAGE) [Horibata 2004]; 59680 Da (calculated from amino acid sequence) [Horibata 2004]
pH optimum in Hydra vulgaris: 3-4 [Horibata 2004]
pI in Hydra vulgaris: 5.47 (calculated from amino acid sequence) [Horibata 2004]
Cloning in Hydra vulgaris: expression in Chinese hamster ovary cells and Escherichia coli [Horibata 2004]
Names used in Hydra vulgaris: EGCase [Horibata 2004]; endoglycoceramidase [Horibata 2004]

Protein in Corynebacterium sp.: studied in [Ashida 1992, Miura 1999, Yamamoto 1996]; A-809 [Ashida 1993]
Natural substrates and products in Corynebacterium sp.: enzyme destroys the cholera toxin receptor GM1 on the cell surface of HELA cells and therefore reduces the amount of cholera toxin attached to the cells [Yamamoto 1996]
Substrates and products in Corynebacterium sp.: Galbeta(1-3)GalNAcbeta(1-4)(NeuAcalpha(2-3))Galbeta(1-4)Glcbeta(1-1)ceramide + H2O -> Galbeta(1-3)GalNAcbeta(1-4)(NeuAcalpha(2-3))Galbeta(1-4)Glc + ceramide (i.e. GM1) [Ashida 1992, Yamamoto 1996]; glycosphingolipid + H2O -> ? (glycosphingolipids readily hydrolyzed, globo-type (slowly)) [Ashida 1992]; glycosphingolipid + H2O -> ? (ganglio-type) [Ashida 1992]; glycosphingolipid + H2O -> ? (neutral and acidic in presence of 0.1% Triton X-100, lacto-type) [Ashida 1992]; glycosphingolipid + H2O -> ? (glycosphingolipids, overview) [Ashida 1992]; NeuAcalpha(2-3)Galbeta(1-4)GlcNAcbeta(1-3)Galbeta(1-4)Glcbeta(1-1)ceramide + H2O -> NeuAcalpha(2-3)Galbeta(1-4)GlcNAcbeta(1-3)Galbeta(1-4)Glc + ceramide [Ashida 1992]; enzyme has transglycosylation activity, 1-hexanol is best acceptor for GM1, 1-pentanol and 1-heptanol are also used [Ashida 1993]; 2-N-hexadecanoylamino-4-nitrophenyl-O-beta-lactoside + H2O -> N-(2-hydroxy-5-nitrophenyl)hexadecanamide + beta-lactose [Miura 1999]; enzyme prefers lactosides with acylamide structures over simple n-alkyl lactosides as substrates [Miura 1999]; Galbeta(1-3)GalNAcbeta(1-4)(NeuAcalpha(2-3))Galbeta(1-4)Glcbeta(1-1)ceramide + H2O -> Galbeta(1-3)GalNAcbeta(1-4)(NeuAcalpha(2-3))Galbeta(1-4)Glc + ceramide (cholera toxin receptor) [Yamamoto 1996]
Activators (+) in Corynebacterium sp.: Nonidet P-40 (activates at 0.2%) [Ashida 1992]; Triton X-100 (activates at 0.2%) [Ashida 1992]
Inhibitors (-) in Corynebacterium sp.: Hg2+ (85% inhibition at 1 mM) [Ashida 1992]; Zn2+ (50% inhibition at 1 mM) [Ashida 1992]
KM in Corynebacterium sp.: 0.15 mM for Galbeta(1-3)GalNAcbeta(1-4)(NeuAcalpha(2-3))Galbeta(1-4)Glcbeta(1-1)ceramide (pH 6.5, 37°C) [Ashida 1992]; 1.4 mM for 2-N-hexadecanoylamino-4-nitrophenyl-O-beta-lactoside (4-nitrophenyllactoside derivative possessing an N-acyl chain, chromogenic substrate C16ampNPLac, pH 5) [Miura 1999]
Specific activity in Corynebacterium sp.: 227.6 µmol/min/mg [Ashida 1992]
Localisation in Corynebacterium sp.: cell membrane (bound) [Ashida 1992]; extracellular [Ashida 1992]; intracellular [Ashida 1992]; cell membrane [Ashida 1993]
Source tissue in Corynebacterium sp.: culture supernatant [Ashida 1992]
Subunits in Corynebacterium sp.: x * 65000, SDS-PAGE [Ashida 1992]
Molecular weight in Corynebacterium sp.: 65000 Da (x * 65000, SDS-PAGE) [Ashida 1992]; 250000-450000 Da (gel filtration) [Ashida 1992]
pH optimum in Corynebacterium sp.: 5.5-6.5 [Ashida 1992]; 6.5 (assay at) [Miura 1999]
pH stability in Corynebacterium sp.: 3.5-8 (stable) [Ashida 1992]; 4.5-8 (37°C, 30 min, stable) [Ashida 1992]
Thermal stability in Corynebacterium sp.: 45 °C (pH 7.0, 10 min, stable up to) [Ashida 1992]; 60 °C (pH 7.0, 10 min, complete inactivation) [Ashida 1992]
Stability in Corynebacterium sp.: stable to repeated freezing and thawing [Ashida 1992]
Storage in Corynebacterium sp.: -20°C, stable for at least 1 year [Ashida 1992]
Purification in Corynebacterium sp.: homogeneity [Ashida 1992]

Protein in Rhodococcus sp. M-777: O33853 [Shen 2019, Han 2017]
Substrates and products in Rhodococcus sp. M-777: GM1 ganglioside + H2O -> GM1-aglycan + beta-D-Gal-(1->3)-beta-D-GalNAc-(1->4)-(alpha-Neu5Ac-(2->3))-beta-D-Gal-(1->4)-beta-D-Glc [Shen 2019]; alpha-Neu5Ac-(2->3)-beta-D-Gal-(1->4)-beta-D-Glc-(1<->1')-ceramide + H2O -> ceramide + alpha-Neu5Ac-(2->3)-beta-D-Gal-(1->4)-Glc (preferred substrate) [Han 2017]; beta-D-Gal-(1->3)-beta-D-GalNAc-(1->4)-(alpha-Neu5Ac-(2->3))-beta-D-Gal-(1->4)-beta-D-Glc-(1<->1')-ceramide + H2O -> ceramide + beta-D-Gal-(1->3)-beta-D-GalNAc-(1->4)-(alpha-Neu5Ac-(2->3))-beta-D-Gal-(1->4)-beta-D-Glc [Han 2017]; beta-D-Gal-(1->4)-beta-D-Glc-(1<->1')-ceramide + H2O -> ceramide + beta-D-Gal-(1->4)-Glc [Han 2017]; no activity with beta-D-Glc-(1<->1')-ceramide, beta-D-Gal-(1<->1')-ceramide, beta-D-GalNAc-(1->3)-alpha-Gal-(1->4)-beta-D-Gal-(1->4)-beta-D-Glc-(1<->1')-ceramide and alpha-L-Fuc-(1->2)-beta-D-Gal-(1->3)-beta-D-GalNAc-(1->4)-(alpha-Neu5Ac-(2->3))-beta-D-Gal-(1->4)-beta-D-Glc-(1<->1')-ceramide [Han 2017]
KM in Rhodococcus sp. M-777: 0.25 mM for beta-D-Gal-(1->3)-beta-D-GalNAc-(1->4)-(alpha-Neu5Ac-(2->3))-beta-D-Gal-(1->4)-beta-D-Glc-(1<->1')-ceramide (pH 6.0, 37°C) [Han 2017]
kcat in Rhodococcus sp. M-777: 0.088 s-1 for beta-D-Gal-(1->3)-beta-D-GalNAc-(1->4)-(alpha-Neu5Ac-(2->3))-beta-D-Gal-(1->4)-beta-D-Glc-(1<->1')-ceramide (pH 6.0, 37°C) [Han 2017]
kcat/KM in Rhodococcus sp. M-777: 0.35 mM-1 s-1 for beta-D-Gal-(1->3)-beta-D-GalNAc-(1->4)-(alpha-Neu5Ac-(2->3))-beta-D-Gal-(1->4)-beta-D-Glc-(1<->1')-ceramide (pH 6.0, 37°C) [Han 2017]
Specific activity in Rhodococcus sp. M-777: 0.19 µmol/min/mg (substrate: beta-D-Gal-(1->3)-beta-D-GalNAc-(1->4)-(alpha-Neu5Ac-(2->3))-beta-D-Gal-(1->4)-beta-D-Glc-(1<->1')-ceramide, pH 6.0, 37°C) [Han 2017]; 0.24 µmol/min/mg (substrate: beta-D-Gal-(1->4)-beta-D-Glc-(1<->1')-ceramide, pH 6.0, 37°C) [Han 2017]; 0.61 µmol/min/mg (substrate: alpha-Neu5Ac-(2->3)-beta-D-Gal-(1->4)-beta-D-Glc-(1<->1')-ceramide, pH 6.0, 37°C) [Han 2017]
Variants in Rhodococcus sp. M-777: delN148-G154 (loop-deleted mutant Asn148-Gly154, the truncation of loop 4 from Asn148 to Gly154 may increase the space of the crowded sugar-binding cavity, resulting in enhanced activity toward beta-D-Gal-(1->3)-beta-D-GalNAc-(1->4)-(alpha-Neu5Ac-(2->3))-beta-D-Gal-(1->4)-beta-D-Glc-(1<->1')-ceramide (163%) and decreased activity (46.8%) toward beta-D-Gal-(1->4)-beta-D-Glc-(1<->1')-ceramide) [Han 2017]; S63G (the mutant enzyme shows a broader substrate spectrum and significantly increased activity toward bulky substrates) [Han 2017]
Cloning in Rhodococcus sp. M-777: expression in Escherichia coli BL21 (DE3) [Han 2017]
Names used in Rhodococcus sp. M-777: endoglycoceramidase II [Shen 2019, Han 2017]; EGCase II [Han 2017]

Protein in Rhodococcus sp. C9: studied in [Sakaguchi 1999, Sakaguchi 2000]
Substrates and products in Rhodococcus sp. C9: Galbeta(1-3)GalNAcbeta(1-4)(NeuAcalpha(2-3))Galbeta(1-4)Glcbeta(1-1)ceramide 4-nitrobenzo-2-oxy-1,3-diazole + H2O -> Galbeta(1-3)GalNAcbeta(1-4)(NeuAcalpha(2-3))Galbeta(1-4)Glc + 4-nitrobenzo-2-oxy-1,3-diazole ceramide (i.e. NBD-GM1) [Sakaguchi 1999]; Galbeta(1-3)GalNAcbeta(1-4)(NeuAcalpha(2-3))Galbeta(1-4)Glcbeta(1-1)ceramide + H2O -> Galbeta(1-3)GalNAcbeta(1-4)(NeuAcalpha(2-3))Galbeta(1-4)Glc + ceramide (i.e. GM1) [Sakaguchi 2000]; Galbeta(1-3)GalNAcbeta(1-4)(NeuAcalpha(2-8)NeuAcalpha(2-3))Galbeta(1-4)Glcbeta(1-1)ceramide + H2O -> Galbeta(1-3)GalNAcbeta(1-4)(NeuAcalpha(2-8)NeuAcalpha(2-3))Galbeta(1-4)Glc + ceramide (GD1b) [Sakaguchi 2000]; Galbeta(1-3)GalNAcbeta(1-4)(NeuAcalpha(2-8)NeuAcalpha(2-3))Galbeta(1-4)Glcbeta(1-1)ceramide + H2O -> Galbeta(1-3)GalNAcbeta(1-4)(NeuAcalpha(2-8)NeuAcalpha(2-3))Galbeta(1-4)Glc + ceramide (good substrate for strain M-777, weak substrate for strain C9) [Sakaguchi 2000]; Galbeta(1-3)GalNAcbeta(1-4)Galbeta(1-4)Glcbeta(1-1)ceramide + H2O -> Galbeta(1-3)GalNAcbeta(1-4)Galbeta(1-4)Glc + ceramide (i.e. asialo-GM1) [Sakaguchi 2000]; enzyme from strain C9 hydrolyzes b-series gangliotetraosylceramides more slowly than M-777 enzyme, whereas both enzymes hydrolyse a-series gangliosides and neutral glycosphingolipids to the same extent [Sakaguchi 2000]

References:
[Ashida 1992] Ashida, H.; Yamamoto, K.; Kumagai, H.; Tochikura, T. Purification and characterization of membrane-bound endoglycoceramidase from Corynebacterium sp (1992), Eur. J. Biochem., 205, 729-735.
[Ashida 1993] Ashida, H.; Tsuji, Y.; Yamamoto, K.; Kumagai, H.; Tochikura, T. Transglycosylation activity of endoglycoceramidase from Corynebacterium sp (1993), Arch. Biochem. Biophys., 305, 559-562.
[Horibata 2001] Horibata, Y.; Higashi, H.; Ito, M. Transglycosylation and reverse hydrolysis reactions of endoglycoceramidase from the jellyfish, Cyanea nozakii (2001), J. Biochem., 130, 263-268.
[Horibata 2000] Horibata, Y.; Okino, N.; Ichinose, S.; Omori, A.; Ito, M. Purification, characterization, and cDNA cloning of a novel acidic endoglycoceramidase from the jellyfish, Cyanea nozakii (2000), J. Biol. Chem., 275, 31297-31304.
[Miura 1999] Miura, Y.; Arai, T.; Ohtake, A.; Ito, M.; Yamamoto, K.; Yamagata, T. Requirement for a different hydrophobic moiety and reliable chromogenic substrate for endo-type glycosylceramidases (1999), Glycobiology, 9, 957-960.
[Sakaguchi 1999] Sakaguchi, K.; Okino, N.; Izu, H.; Ito, M. The Glu residue in the conserved Asn-Glu-Pro sequence of endoglycoceramidase is essential for enzymatic activity (1999), Biochem. Biophys. Res. Commun., 260, 89-93.
[Sakaguchi 2000] Sakaguchi, K.; Okino, N.; Sueyoshi, N.; Izu, H.; Ito, M. Cloning and expression of gene encoding a novel endoglycoceramidase of Rhodococcus sp. strain C9 (2000), J. Biochem., 128, 145-152.
[Yamamoto 1996] Yamamoto, K.; Nagano, T.; Kumagai, H.; Okamoto, Y.; Otani, S. Destruction of cholera toxin receptor on HeLa cell membrane using microbial endoglycoceramidase (1996), Arch. Biochem. Biophys., 328, 51-56.
[Horibata 2004] Horibata, Y.; Sakaguchi, K.; Okino, N.; Iida, H.; Inagaki, M.; Fujisawa, T.; Hama, Y.; Ito, M. Unique catabolic pathway of glycosphingolipids in a hydrozoan, Hydra magnipapillata, involving endoglycoceramidase (2004), J. Biol. Chem., 279, 33379-33389.
[Ishibashi 2007] Ishibashi, Y.; Nakasone, T.; Kiyohara, M.; Horibata, Y.; Sakaguchi, K.; Hijikata, A.; Ichinose, S.; Omori, A.; Yasui, Y.; Imamura, A.; Ishida, H.; Kiso, M.; Okino, N.; Ito, M. A novel endoglycoceramidase hydrolyzes oligogalactosylceramides to produce galactooligosaccharides and ceramides (2007), J. Biol. Chem., 282, 11386-11396.
[Ishibashi 2009] Ishibashi, Y.; Nagamatsu, Y.; Meyer, S.; Imamura, A.; Ishida, H.; Kiso, M.; Okino, N.; Geyer, R.; Ito, M. Transglycosylation-based fluorescent labeling of 6-gala series glycolipids by endogalactosylceramidase (2009), Glycobiology, 19, 797-807.
[Ishibashi 2012] Ishibashi, Y.; Kobayashi, U.; Hijikata, A.; Sakaguchi, K.; Goda, H.M.; Tamura, T.; Okino, N.; Ito, M. Preparation and characterization of EGCase I, applicable to the comprehensive analysis of GSLs, using a rhodococcal expression system (2012), J. Lipid Res., 53, 2242-2251.
[Shen 2019] Shen, Y.H.; Tsai, S.T.; Liew, C.Y.; Ni, C.K. Mass spectrometry-based identification of carbohydrate anomeric configuration to determine the mechanism of glycoside hydrolases (2019), Carbohydr. Res., 476, 53-59 .
[Han 2017] Han, Y.B.; Chen, L.Q.; Li, Z.; Tan, Y.M.; Feng, Y.; Yang, G.Y. Structural insights into the broad substrate specificity of a novel endoglycoceramidase I belonging to a new subfamily of GH5 glycosidases (2017), J. Biol. Chem., 292, 4789-4800 .